Pathway figure: Molecular Interrogation to Crack the Case of O-GlcNAc
Paper: Molecular Interrogation to Crack the Case of O-GlcNAc. Arielis Estevez, et al. Chemistry. ;26(53):12086-12100. PMC7724648, F1
Possible Homo sapiens genes, matched automatically to the figure's text: AZU1, HDLBP, SLBP, STAM2, HEBP1, OGT, EOGT, POMGNT1, POMGNT2, UGP2, OGA, GNAO1, GNAI1, GNAI2, GNAI3, GNAT1, GNAT2, GNAT3, GNAZ, GNAS, GNAL, GNAQ, GNA11, GNA14, GNA15, GNA12, GNA13

Caption: The diverse range of cellular functions regulated by dynamic O-GlcNAcylation and a few examples of techniques for detecting and modulating this modification. O-GlcNAc transferase (OGT) utilizes uridine diphosphate N-acetylglucosamine (UDP-GlcNAc), the end product of the hexosamine biosynthetic pathway (HBP), to modify various proteins while O-GlcNAcase (OGA) removes these modifications. OGT and OGA inhibitors have been developed to investigate their functional roles. Other chemical tools, such as metabolic labeling, have also been applied to study O-GlcNAc dynamics.
